N(1), N(12)-diethylspermine
Cricetulus griseus, Comparative Toxicogenomics Database, MeSH C052614

Effects on cell and tissue processes:
- N(1), N(12)-diethylspermine results in decreased cell population proliferation, in CHO Cells (PMID 7656239)
